MNXR174807: ATP phosphohydrolase (disaccharide-importing)

Reaction: H(+) (MNXM1) [side 1] + ADP (MNXM40333) [side 1] + beta-D-Galp-(1->6)-D-Galp (MNXM43945) [side 1] + phosphate (MNXM9) [side 1] = ATP (MNXM3) [side 1] + beta-D-Galp-(1->6)-D-Galp (MNXM43945) [side 2] + H2O (WATER) [side 1]
Mass and charge balanced. Transport between compartments.
EC numbers: 3.6.3.18 (Transferred entry: 7.5.2.2)

The same reaction in each source database:
- ModelSEED rxn18487 (ATP phosphohydrolase (disaccharide-importing); 3.6.3.18-RXN.ce.metaexp.CPD-10299_CPD-10299; oligosaccharide-transporting ATPase): H2O [inside] + ATP [inside] + (1,6)-beta-galactobiose [outside] = ADP [inside] + Phosphate [inside] + H+ [inside] + (1,6)-beta-galactobiose [inside]
